An enzyme

Reaction:
- ATP + UDP-N-acetyl-alpha-D-muramoyl-L-alanyl-L-glutamate + H2O = AMP + diphosphate + UDP-N-acetyl-alpha-D-muramoyl-L-alanyl-D-glutamate

Reactions in KEGG:
- ATP + UDP-N-acetyl-alpha-D-muramoyl-L-alanyl-L-glutamate + H2O <=> AMP + Diphosphate + UDP-N-acetylmuramoyl-L-alanyl-D-glutamate (R12271)

Substrates:
- ATP; UDP-N-acetyl-alpha-D-muramoyl-L-alanyl-L-glutamate; H2O

Products:
- AMP; diphosphate; UDP-N-acetyl-alpha-D-muramoyl-L-alanyl-D-glutamate

Pathways:
- Peptidoglycan biosynthesis (map00550)
- Metabolic pathways (map01100)

This enzyme is UDP-N-acetyl-alpha-D-muramoyl-L-alanyl-L-glutamate epimerase.
EC 5.1.1.23
Class: Isomerases > Racemases and epimerases > Acting on amino acids and derivatives
Systematic name: UDP-N-acetyl-alpha-D-muramoyl-L-alanyl-L-glutamate L-glutamate-epimerase
Also called: murL (gene name); UDP-MurNAc-L-Ala-L-Glu epimerase

Comment:
- The enzyme, characterized from the bacterium Xanthomonas oryzae, catalyses epimerization of the terminal L-glutamate in UDP-N-acetyl-alpha-D-muramoyl-L-alanyl-L-glutamate. The reaction proceeds only in one direction and involves an adenylated intermediate. The combined activity of this enzyme and EC 6.3.2.53, UDP-N-acetylmuramoyl-L-alanine---L-glutamate ligase, provides an alternative route for incorporating D-glutamate into peptidoglycan, replacing the more common combination of EC 5.1.1.3, glutamate racemase, and EC 6.3.2.9, UDP-N-acetylmuramoyl-L-alanine---D-glutamate ligase.

Orthologs:
- UDP-N-acetyl-alpha-D-muramoyl-L-alanyl-L-glutamate epimerase (murL, K23170)

History:
- EC 5.1.1.23 created 2018

References:
- Feng R et al. A Glycopeptidyl-Glutamate Epimerase for Bacterial Peptidoglycan Biosynthesis. J Am Chem Soc 139:4243-4245 (2017) PMID:28294606
